Pathway figure: An interaction graph of the model structure
Paper: A Model-Driven Meta-Analysis Supports the Emerging Consensus View that Inhibitory Neurons Dominate BOLD-fMRI Responses. Nicolas Sundqvist, et al. bioRxiv. 2024 Oct 17;NA(NA). PMC11507712, F8
Text mining of the figure suggests these Homo sapiens genes: STAC3, CTAA1, LNPEP, SERPINB6, HACD1, CAP1, SORBS1, BRD4, CAP2, GOT1, SLC17A5, NPY, FANCC, C1QA, C1QB, C1QC, C1R, C1S, LRP1, PMAIP1, SCO2, KAT7

Caption: A) the model represents different types of neurons and glia cells, excitatory pyramidal neurons (blue), activity-regulating astrocytes (green), inhibitory GABAergic nitric oxide (NO), neuropeptide-Y (NPY), and somatostatin (SOM) releasing neurons (orange). These neurons, represented by the states NPyr, NNO, NNPY, and NSOM, can be excited with an external stimulation, ui={1,2,3,4}. The excitation is unique to every unique stimulation configuration, indicated by the pink-coloured arrows. When excited the pyramidal neurons increase the level of intracellular calcium ions (CaPyr2+). The calcium level controls the release of neurotransmitters and the activity of intracellular synthesis of vasoactive substances. The neurotransmitters released are excitatory glutamate, by pyramidal neurons, and inhibitory GABA, by GABAergic interneurons. These neurotransmitters act on the other neurons and are regulated by the astrocytes, which can both synthesize glutamate and GABA dependent on their level of intracellular calcium ions (CaAst2+). The purple-coloured arrows indicate that these signalling pathways are allowed to vary due to the anaesthesia conditions differing between different studies. The intracellular calcium is controlled by the neuronal activity of the neurons. The intracellular pathways of the excitatory and inhibitory neurons end with the release of vasoactive substances that influence the vascular smooth muscles (VSM) surrounding the arterioles. Pyramidal neurons release the vasodilating substance Prostaglandin E2 (PGE2), NO neurons release the vasodilating substance NO, NPY neurons release the vasoconstricting substance NPY, and SOM neurons release both the vasodilating substance NO and vasoconstricting substance NPY. The dilation and constriction of the arterioles control the rate of blood entering the arterioles. A generalized expression of removal or breakdown is denoted with ∅. Further, the vascular compartment of the model describes the volume (Vi={A,C,V,E}), blood flow (fi={in,AC,CV,out}), oxygen content (niO2,i={a,c,v,t}), and cerebral metabolic rate of oxygen (CMRO2) of the arterioles (A), capillaries (C), venules (V), tissue (t), and extravascular volume (E). The compartmental volume and oxygen saturation are used to calculate the functional magnetic resonance imaging blood oxygen-level dependent (fMRI-BOLD) signal. The total fMRI-BOLD signal is the sum of the signal from each compartment (Si={A,C,V,E}) B) The three-compartment vascular model, consisting of arterioles (A), capillaries (C), and venules (V), describes the blood volumes (Vi), pressures, and flows (fi) corresponding to an analogue electrical circuit. The drop in blood pressure over a compartment can be represented by a voltage drop, the blood flow is represented by an electric current, and the blood volume can be seen as an electric charge stored in capacitors. The vessel compliance (Ci={1,2,3}) is represented by the capacitance of the capacitors, and the vessel resistance (Ri={1,2,3}) is analogous to the electric resistance. The blood pressure difference (ΔPr) maintained by the intracranial pressure corresponds to the electromotive force created by a voltage source. C) The oxygen transport model depicts the amount of oxygen (niO2,), oxygen saturation (SiO2,i={A,C,V}), oxygenated haemoglobin (HbOi={A,C,V}) and deoxygenated haemoglobin (HbRi={A,C,V}), for each respective compartment. The rate of oxygen metabolism, which occurs in the extravascular tissue, is regulated by the activity of intracellular Ca2+ transportation in the different neurons (pyramidal, astrocyte, NO−, NPY−, SOM-interneurons). Oxygen diffusion from the vessel compartments to the extravascular tissue is concentration-driven. Additionally, oxygen can diffuse from the arterioles to the venules. The amount of oxygen can be translated into oxygen saturation (SiO2), from which the level of oxygenated (HbOi) and deoxygenated blood (HbRi)can be estimated
